Hedgehog signalling in the tumourigenesis and metastasis of osteosarcoma, and its potential value in the clinical therapy of osteosarcoma
Hedgehog signalling in the tumourigenesis and metastasis of osteosarcoma, and its potential value in the clinical therapy of osteosarcoma. Zhihong Yao, et al. Cell Death Dis. 2018 Jun;9(6):701. PMC5999604, F4

Osteosarcoma is a malignant bone tumour with locally aggressive growth and high metastatic potential. Distant metastases of osteosarcoma, such as lung, bone and liver metastases, are frequently observed. Some important regulators that are associated with the Hh/Gli signalling pathway in the invasion and metastasis of osteosarcoma have been summarised

Candidate Homo sapiens genes, from OCR of the figure and alias matching: CNOT1, RPS3, GSK3B, GLI2
